FBXO22: pathway-derived functional interactions
Reactome functional interaction network. Organism: Homo sapiens.

FBXO22 acts on [catalysis, same complex, shared input] UBE2A.
FBXO22 acts on and is acted on by [catalysis, same complex, shared input] CCDC22, COMMD1, CUL1, DCUN1D3, RBX1, RPS27A, SKP1, UBA52, UBB, UBC.
FBXO22 acts on and is acted on by [catalysis, shared input] BTRC, CCNF, DTX3L, FBXL12, FBXL13, FBXL14, FBXL15, FBXL16, FBXL18, FBXL19, FBXL20, FBXL21P, FBXL22, FBXL3, FBXL4, FBXL5, FBXL7, FBXL8, FBXO10, FBXO11, FBXO15, FBXO17, FBXO2, FBXO21, FBXO27, FBXO30, FBXO31, FBXO32, FBXO4, FBXO40, FBXO41, FBXO44, FBXO6, FBXO7, FBXO9, FBXW10, FBXW11, FBXW12, FBXW2, FBXW4, FBXW5, FBXW7, FBXW8, FBXW9, HECTD2, HERC5, HERC6, HUWE1, LMO7, LONRF1, MIB2, MYLIP, NEDD4L, RBBP6, RBCK1, RLIM, RNF114, RNF115, RNF144B, RNF19A, RNF19B, RNF213, RNF217, SIAH1, SIAH2, SKP2, SMURF2, SPSB1, TRIM21, TRIM36, TRIM69, TRIP12, UBR2, UNKL, WSB1, ZNRF1, ZNRF2.
FBXO22 is acted on by [catalysis, inhibition, same complex, shared input] DCUN1D1, NEDD8, UBE2M.
FBXO22 is acted on by [catalysis] COPS2, COPS3, COPS4, COPS5, COPS6, COPS7A, COPS7B, COPS8, GPS1.
FBXO22 is functionally linked, without direction, to [same complex, shared input] CAND1.